Regulator: NEFL
Type: protein
Organism: Homo sapiens
Identifier: P07196
Protein name: Neurofilament light polypeptide

Targets:
- NEFL up-regulates Neurofilament bundle assembly (phenotype) (indirect). PMID 8376466
- NEFL is a component of Neurofilament L/H (complex). PMID 19468066
- NEFL is a component of Neurofilament L/M (complex). PMID 19468066